# hsa-miR-548al

Organism: Mus musculus
Source: miRTarBase
Content: experimentally tested microRNA to target interactions; genes are those of the organism named

Weak evidence from HITS-CLIP聽, PMID 24038734 (1):
Rapgefl1
